Pathway figure: Spheroid growth in ovarian cancer alters transcriptome responses for stress pathways and epigenetic responses
Paper: Spheroid growth in ovarian cancer alters transcriptome responses for stress pathways and epigenetic responses. Trillitye Paullin, et al. PLoS One. 2017;12(8):e0182930. PMC5549971, F4
Candidate Homo sapiens genes, from OCR of the figure and alias matching: AR, EGF, PTOS2, LAMC2, HPGD, GHR, CAT, KRAS, RHOC, RHOA, VCAN, XDH, CST3, JUN, NFYA, OAP, TRPS1, ATF3, VDR, NKX2-1, PLAT, MTOR, RELA, FOS, TPR

Caption: All these genes in the pathway were differentially expressed at P<0.001 in 3D and are related to the process of EMT. Red indicates the gene is up-regulated and blue indicates the gene is down-regulated. All genes for pathways are listed in .
